Npc1 (MGI:MGI:1097712)
GO-CAM causal activity model. Organism: Mus musculus.

Annotated activities:
- Npc1 acts causally upstream of or within autophagy [sequence orthology: PMID 19074461]
- Npc1 acts causally upstream of or within response to xenobiotic stimulus [direct assay: PMID 10787428]
- Npc1 acts causally upstream of or within cellular response to low-density lipoprotein particle stimulus [direct assay: PMID 10787428]
- Npc1 acts causally upstream of or within cellular response to steroid hormone stimulus [direct assay: PMID 10787428]
- Npc1 acts causally upstream of or within adult walking behavior [genetic interaction: PMID 19074461]
- Npc1 acts causally upstream of or within endocytosis [mutant phenotype: PMID 15078881]
- Npc1 acts causally upstream of or within cholesterol efflux (occurs in macrophage; occurs in femur) [mutant phenotype: PMID 17148552]
- Npc1 acts causally upstream of or within negative regulation of macroautophagy [genetic interaction, mutant phenotype: PMID 17468177]
- Npc1 has protein binding; input Vps4b [physical interaction: PMID 16757520]
Other statements:
- Npc1 (located in Golgi apparatus (part of liver)) [direct assay: PMID 10787428]
- Npc1 (located in endosome (part of fibroblast)) [direct assay: PMID 10787428]
- Npc1 (located in endosome (part of liver)) [direct assay: PMID 10787428]
- Npc1 (located in endosome) [direct assay: PMID 16757520]
- Npc1 (located in lysosome (part of fibroblast)) [direct assay: PMID 10787428]
- Npc1 (located in lysosome (part of liver)) [direct assay: PMID 10787428]
- Npc1 (located in membrane (part of liver)) [direct assay: PMID 10787428]
- Npc1 (located in membrane raft (part of fibroblast; part of liver)) [direct assay: PMID 10787428]
- Npc1 (located in nuclear envelope (part of cerebral cortex; part of neuron)) [direct assay: PMID 20457914]
- Npc1 (located in plasma membrane (part of liver)) [direct assay: PMID 10787428]
- Npc1 (located in vesicle (part of fibroblast)) [direct assay: PMID 10787428]